Npffr2
Organism: Rattus norvegicus
Protein name: Neuropeptide FF receptor 2

Ligands in cell-cell communication lists:
1. Hcrt (Hypocretin neuropeptide precursor): listed by ConnectomeDB2025; inferred from the human pair; PMID 12609745
2. Kiss1 (Metastasis-suppressor KiSS-1): listed by ConnectomeDB2025; PMID 24900254
3. Npff (Pro-FMRFamide-related neuropeptide FF): listed by ConnectomeDB2025; inferred from the human pair; PMID 10851242, 11024015, 11481330, 12609745
4. Npvf (Pro-FMRFamide-related neuropeptide VF): listed by ConnectomeDB2025; inferred from the human pair; PMID 11481330
5. Npy (Pro-neuropeptide Y): listed by ConnectomeDB2025; inferred from the human pair; PMID 11325787
6. Prlh (Prolactin-releasing peptide): listed by ConnectomeDB2025; inferred from the human pair; PMID 23911743
7. Qrfp (Orexigenic neuropeptide QRFP): listed by ConnectomeDB2025; inferred from the human pair; PMID 23911743